Pathway figure: Personalized treatment options and associated outcomes in a precision cohort using a Sankey diagram
Paper: Personalized treatment options for chronic diseases using precision cohort analytics. Kenney Ng, et al. Sci Rep. 2021;11:1139. PMC7806725, F4

Caption: Personalized treatment options and associated outcomes in a precision cohort using a Sankey diagram. (1) The initial node (black) represents all decision points in the precision cohort for the individual patient of interest who has an HTN diagnosis, is over age 65, and is on Lisinopril (ACEI). (2) Each pathway leaving the initial node is a different treatment decision that is observed in the data. The thickness of the edge is proportional to the number of decision points. The label contains the medication class and ingredient, the start or stop of the medication (“+” or “−” suffix), and the percentage (in parentheses) of decision points under control in the follow-up. The “no change” or “stay the current course” treatment option is shown in gray and is considered the “baseline” treatment option. (3) The terminal nodes represent the outcome for the disease condition under control (green) and not under control (red). (4) Treatment options associated with better control than the baseline are shown as green pathways above the baseline with dark green indicating statistical significance. (5) Treatment options associated with worse control than the baseline are shown as red pathways below the baseline with dark red indicating statistical significance.
